ACSM1 (Homo sapiens): relations recorded in Recon X
These relations were computed from reaction records, so a cited paper may support only one of the underlying steps.

ACSM1 catalyses a step that follows the step catalysed by ACAA2 [PMID 3297476, 4721607, 7649996, 7775433, 7923814, 8241273 and 12 more]; ACAT1 [PMID 676035, 3297476, 10434065, 11470804, 12616642, 17371050 and 2 more]; ACOT2 [PMID 3297476, 9153233, 10092594, 10434065, 10578051, 10817395 and 13 more]; ACOT7 [PMID 3297476, 9153233, 10092594, 10434065, 10578051, 10817395 and 7 more]; ACSL1 [PMID 3297476, 9784915, 10479480, 10675551, 11470804, 11707336]; ACSL3 [PMID 3297476, 9784915, 10479480, 10675551, 11470804, 11707336]; ACSL4 [PMID 3297476, 9784915, 10479480, 10675551, 11470804, 11707336]; ACSL5 [PMID 3297476, 9784915, 10479480, 10675551, 11470804, 11707336]; ADH1A [PMID 3297476, 11470804]; ADH1B [PMID 3297476, 11470804]; ADH1C [PMID 3297476, 11470804]; ADH4 [PMID 3297476, 11470804]; ADH5 [PMID 3297476, 11470804]; ADH6 [PMID 3297476, 11470804]; ADH7 [PMID 3297476, 11470804]; ALAS1 [PMID 1939222, 2095458, 2263504, 3297476, 10434065, 11470804 and 2 more]; ALAS2 [PMID 1939222, 2095458, 2263504, 3297476, 10434065, 11470804 and 2 more]; BCKDHB [PMID 2699399, 3297476, 9665099, 11470804]; CPT2 [PMID 1528846, 3297476, 10434065, 11470804]; CRAT [PMID 3297476, 3759988, 10434065, 11257506, 11470804, 12526798]; CS [PMID 3297476, 6824331, 9792662, 9809442, 9933076, 10434065 and 6 more]; ECHS1 [PMID 3297476, 8188708, 11470804, 11580916]; ENPP1 [PMID 1121274, 1679347, 3194209, 3297476, 6378901, 8241273 and 1 more]; ENTPD1 [PMID 3297476, 7592562, 11470804, 11923312, 11994049, 13163064 and 1 more]; ENTPD3 [PMID 3297476, 7592562, 11470804, 11923312, 11994049, 13163064 and 1 more].
ACSM1 catalyses a step that follows the step catalysed by ENTPD8 [PMID 3297476, 7592562, 11470804, 11923312, 11994049, 13163064 and 1 more]; GCAT [PMID 2263504, 3297476, 10434065, 10712613, 11470804]; GLYAT [PMID 657530, 931988, 3297476, 3705620, 3707752, 7802672 and 6 more]; HADHB [PMID 3297476, 7649996, 7775433, 7923814, 9469587, 9568246 and 11 more]; HMGCS2 [PMID 3297476, 7893153, 10434065, 11470804, 11479731, 12616642]; MCAT [PMID 3297476, 10434065, 11470804, 12616642, 12882974]; MCCC1 [PMID 3297476, 7059658, 11470804]; MCCC2 [PMID 3297476, 7059658, 11470804]; NAGS [PMID 3297476, 7126172, 8898873, 10434065, 11470804, 12459178 and 3 more]; PANK1 [PMID 1121274, 1679347, 3194209, 3297476, 6378901, 8241273 and 1 more]; PANK2 [PMID 1121274, 1679347, 3194209, 3297476, 6378901, 8241273 and 1 more]; PANK3 [PMID 1121274, 1679347, 3194209, 3297476, 6378901, 8241273 and 1 more]; PANK4 [PMID 1121274, 1679347, 3194209, 3297476, 6378901, 8241273 and 1 more]; SCD [PMID 3297476, 8076640, 9620315, 11470804]; SCD5 [PMID 3297476, 8076640, 9620315, 11470804]; SCP2 [PMID 3297476, 10706581, 11470804]; SDS [PMID 34392, 3297476, 6151837, 7696329, 11322891, 11470804 and 2 more]; SLC25A16 [PMID 3297476, 10434065, 11158296, 11470804, 12616642, 14598172 and 2 more]; SPR [PMID 1735445, 1988962, 2355017, 3297476, 6361812, 7892212 and 1 more]; SUCLA2 [PMID 3297476, 9765290, 9765291, 10434065, 10727444, 11470804 and 6 more]; SUCLG1 [PMID 3297476, 9765290, 9765291, 10434065, 10727444, 11470804 and 7 more]; SUCLG2 [PMID 3297476, 9765290, 9765291, 10434065, 10727444, 11470804 and 6 more]; TUBA8 [PMID 3297476, 8188708, 11470804, 11580916].
ACSM1 catalyses a step that precedes the step catalysed by ACAA2 [PMID 3297476, 11470804, 20195903, 20490924]; ACAD10 [PMID 2565344, 3297476, 11470804]; ACAD11 [PMID 2565344, 3297476, 11470804]; ACAD8 [PMID 2565344, 3297476, 11470804]; ACAD9 [PMID 2565344, 3297476, 11470804]; ACADM [PMID 2565344, 3297476, 11470804]; ACADS [PMID 2565344, 3297476, 11470804, 20195903, 20490924]; ACADSB [PMID 2112956, 2565344, 3297476, 10434065, 11470804]; ACSL1 [PMID 3297476, 9784915, 10479480, 10675551, 11470804, 11707336]; ACSL3 [PMID 3297476, 9784915, 10479480, 10675551, 11470804, 11707336]; ACSL4 [PMID 3297476, 9784915, 10479480, 10675551, 11470804, 11707336]; ACSL5 [PMID 3297476, 9784915, 10479480, 10675551, 11470804, 11707336]; AGPAT4 [PMID 3297476, 6361812, 8132483, 11470804, 14598172]; AK2 [PMID 195572, 3297476, 8843353, 9434148, 10434065, 11470804 and 1 more]; AK3 [PMID 218813, 3297476, 10434065, 11470804, 11485571, 12616642]; CPS1 [PMID 1550832, 3297476, 11470804]; CPT2 [PMID 3297476, 11470804]; ECHS1 [PMID 3297476, 11470804, 20195903, 20490924]; EGFR [PMID 3297476, 6361812, 8132483, 11470804, 14598172]; ELOVL2 [PMID 3297476, 6361812, 8132483, 11470804, 14598172]; ELOVL5 [PMID 3297476, 6361812, 8132483, 11470804, 14598172]; ELOVL6 [PMID 3297476, 6361812, 8132483, 11470804, 14598172]; ESCO1 [PMID 3297476, 6361812, 8132483, 11470804, 14598172]; ESCO2 [PMID 3297476, 6361812, 8132483, 11470804, 14598172]; HADH [PMID 3297476, 11470804, 20195903, 20490924].
ACSM1 catalyses a step that precedes the step catalysed by HYAL3 [PMID 3297476, 6361812, 8132483, 11470804, 14598172]; LPGAT1 [PMID 3297476, 6361812, 8132483, 11470804, 14598172]; MBOAT2 [PMID 3297476, 6361812, 8132483, 11470804, 14598172]; MBOAT7 [PMID 3297476, 6361812, 8132483, 11470804, 14598172]; OXSM [PMID 3297476, 6361812, 8132483, 11470804, 14598172]; PNPLA3 [PMID 3297476, 6361812, 8132483, 11470804, 14598172]; SLC33A1 [PMID 3297476, 6361812, 8132483, 11470804, 14598172]; TAFAZZIN [PMID 3297476, 6361812, 8132483, 11470804, 14598172].
ACSM1 controls consumption of butyrate [PMID 3297476, 11470804]; coenzyme A(4-) [PMID 3297476, 10434065, 11470804, 12616642].
ACSM1 controls production of adenosine 5'-monophosphate [PMID 3297476, 11470804]; butyryl-CoA(4-) [PMID 3297476, 11470804].